microRNA: hsa-miR-6754-3p
Species: Homo sapiens
Database: miRTarBase
Content: experimentally tested microRNA to target interactions; genes are those of the organism named

Weak evidence from HITS-CLIP, PMID 19536157 (24):
- B3GALNT1 (beta-1,3-N-acetylgalactosaminyltransferase 1 (Globoside blood group))
- CALN1 (calneuron 1)
- CLIC5 (CLIC family member 5)
- CPAP (centrosome assembly and centriole elongation protein)
- EED (embryonic ectoderm development)
- ENAH (ENAH actin regulator)
- KPNA5 (karyopherin subunit alpha 5)
- MAK16 (MAK16 homolog)
- MYO9B (myosin IXB)
- NKPD1 (NTPase KAP family P-loop domain containing 1)
- PDIK1L (PDLIM1 interacting kinase 1 like)
- PGAP4 (post-GPI attachment to proteins GalNAc transferase 4)
- PGM2L1 (phosphoglucomutase 2 like 1)
- PIGO (phosphatidylinositol glycan anchor biosynthesis class O)
- PNKD (PNKD metallo-beta-lactamase domain containing)
- POU5F1 (POU class 5 homeobox 1)
- RBM41 (RNA binding motif protein 41)
- RNF145 (ring finger protein 145)
- RPS9 (ribosomal protein S9)
- SEC24A (SEC24 homolog A, COPII component)
- SUSD5 (sushi domain containing 5)
- SYTL4 (synaptotagmin like 4)
- TMSB4X (thymosin beta 4 X-linked)
- ZNF260 (zinc finger protein 260)

Weak evidence from HITS-CLIP, PMID 21572407 (2):
APOL4, DYNC2LI1

Weak evidence from HITS-CLIP, PMID 23313552 (3):
- EDEM3 (ER degradation enhancing alpha-mannosidase like protein 3)
- ZNF682 (zinc finger protein 682)
- ZNF195 (zinc finger protein 195)

Weak evidence from HITS-CLIP, PMID 23824327 (41):
- ZNF551 (zinc finger protein 551)
- GAPVD1 (GTPase activating protein and VPS9 domains 1)
- MKKS (MKKS centrosomal shuttling protein)
- STOML1 (stomatin like 1)
- POLR3K (RNA polymerase III subunit K)
- FOXR2 (forkhead box R2)
- AASDHPPT (aminoadipate-semialdehyde dehydrogenase-phosphopantetheinyl transferase)
- IL2RA (interleukin 2 receptor subunit alpha)
- ANTXR1 (ANTXR cell adhesion molecule 1)
- CELF1 (CUGBP Elav-like family member 1)
- CASP1 (caspase 1)
- FHL2 (four and a half LIM domains 2)
- LTF (lactotransferrin)
- LRIG2 (leucine rich repeats and immunoglobulin like domains 2)
- TMEM105 (TMEM105 long non-coding RNA)
- ZNF550 (zinc finger protein 550)
- RXRB (retinoid X receptor beta)
- MARCHF2 (membrane associated ring-CH-type finger 2)
- KIF1C (kinesin family member 1C)
- DGKD (diacylglycerol kinase delta)
- PIP4P2 (phosphatidylinositol-4,5-bisphosphate 4-phosphatase 2)
- HIBADH (3-hydroxyisobutyrate dehydrogenase)
- STARD3NL (STARD3 N-terminal like)
- EEF1AKMT2 (EEF1A lysine methyltransferase 2)
- DOCK4 (dedicator of cytokinesis 4)
- SLAMF1 (signaling lymphocytic activation molecule family member 1)
- TMOD2 (tropomodulin 2)
- ZNF326 (zinc finger protein 326)
- CYB561A3 (cytochrome b561 family member A3)
- ZC3H13 (zinc finger CCCH-type containing 13)
- ZNF518B (zinc finger protein 518B)
- ZNF785 (zinc finger protein 785)
- HRK (harakiri, BCL2 interacting protein)
- AGO2 (argonaute RISC catalytic component 2)
- KCTD12 (potassium channel tetramerization domain containing 12)
- SCN8A (sodium voltage-gated channel alpha subunit 8)
- MAP3K9 (mitogen-activated protein kinase kinase kinase 9)
- ATXN7L3 (ataxin 7 like 3)
- CENPL (centromere protein L)
- SELENON (selenoprotein N)
- C14orf180 (chromosome 14 open reading frame 180)

Weak evidence from HITS-CLIP, PMID 27418678 (1):
- PRKX (protein kinase cAMP-dependent X-linked catalytic subunit)

Weak evidence from PAR-CLIP, PMID 20371350 (4):
- DLC1 (DLC1 Rho GTPase activating protein)
- LY6K (lymphocyte antigen 6 family member K)
- MRPS14 (mitochondrial ribosomal protein S14)
- ZNF99 (zinc finger protein 99)

Weak evidence from PAR-CLIP, PMID 21572407 (4):
EIF5A2 NR1D2 RAP1A ZNF117

Weak evidence from PAR-CLIP, PMID 22012620 (9):
SRD5A1, MTAP, YOD1, STAMBPL1, SRARP, KCNJ12, KLF2, HOXA13, P2RY2

Weak evidence from PAR-CLIP, PMID 22100165 (1):
TNFAIP3

Weak evidence from PAR-CLIP, PMID 22291592 (1):
RALY

Weak evidence from PAR-CLIP, PMID 23446348 (7):
- ZNF208 (zinc finger protein 208)
- ZNF701 (zinc finger protein 701)
- ZNF257 (zinc finger protein 257)
- TMBIM6 (transmembrane BAX inhibitor motif containing 6)
- DSTN (destrin, actin depolymerizing factor)
- OBI1 (ORC ubiquitin ligase 1)
- ZNF138 (zinc finger protein 138)

Weak evidence from PAR-CLIP, PMID 23592263 (6):
BAK1, BCL3, GRSF1, HNRNPA1, MZT1, TSR1

Weak evidence from PAR-CLIP, PMID 26701625 (2):
FIBCD1 WASF2

Weak evidence from PAR-CLIP, PMID 27292025 (2):
EIF5AL1, PHB2
